Pathway: UMP biosynthesis via de novo pathway
Organism: Vibrio cholerae serotype O1 (strain ATCC 39315 / El Tor Inaba N16961)

Class: Pyrimidine metabolism

Sub-pathway: (S)-dihydroorotate from bicarbonate
Step 1 of 3: Carbamoyl phosphate synthase small chain, gene carA (VC_2390), UniProt Q9KPH8, EC 6.3.5.5
  hydrogencarbonate + L-glutamine + 2 ATP + H2O = carbamoyl phosphate + L-glutamate + 2 ADP + phosphate + 2 H(+) [RHEA:18633]
  L-glutamine + H2O = L-glutamate + NH4(+) [RHEA:15889]
  Evidence for the pathway: by sequence model
Step 1 of 3: Carbamoyl phosphate synthase large chain, gene carB (VC_2389), UniProt Q9KPH9, EC 6.3.4.16, 6.3.5.5
  hydrogencarbonate + L-glutamine + 2 ATP + H2O = carbamoyl phosphate + L-glutamate + 2 ADP + phosphate + 2 H(+) [RHEA:18633]
  hydrogencarbonate + NH4(+) + 2 ATP = carbamoyl phosphate + 2 ADP + phosphate + 2 H(+) [RHEA:18029]
  Cofactors: Mg(2+), Mn(2+)
  Evidence for the pathway: by sequence model
Step 2 of 3: Aspartate carbamoyltransferase catalytic subunit, gene pyrB (VC_2510), UniProt Q9KP66, EC 2.1.3.2
  carbamoyl phosphate + L-aspartate = N-carbamoyl-L-aspartate + phosphate + H(+) [RHEA:20013]
  Function: Catalyzes the condensation of carbamoyl phosphate and aspartate to form carbamoyl aspartate and inorganic phosphate, the committed step in the de novo pyrimidine nucleotide biosynthesis pathway.
  Evidence for the pathway: by sequence model
Step 3 of 3: Dihydroorotase, gene pyrC (VC_A0925), UniProt Q9KL24, EC 3.5.2.3
  (S)-dihydroorotate + H2O = N-carbamoyl-L-aspartate + H(+) [RHEA:24296]
  Cofactors: Zn(2+)
  Function: Catalyzes the reversible cyclization of carbamoyl aspartate to dihydroorotate.
  Evidence for the pathway: by sequence model

Sub-pathway: orotate from (S)-dihydroorotate (quinone route)
Step 1 of 1: Dihydroorotate dehydrogenase (quinone), gene pyrD (VC_1491), UniProt Q9KRZ2, EC 1.3.5.2
  (S)-dihydroorotate + a quinone = orotate + a quinol [RHEA:30187]
  Cofactors: FMN
  Location: Cell membrane; Peripheral membrane protein
  Function: Catalyzes the conversion of dihydroorotate to orotate with quinone as electron acceptor.
  Evidence for the pathway: by sequence model

Sub-pathway: UMP from orotate
Step 1 of 2: Orotate phosphoribosyltransferase, gene pyrE (VC_0211), UniProt Q9KVD5, EC 2.4.2.10
  orotidine 5'-phosphate + diphosphate = orotate + 5-phospho-alpha-D-ribose 1-diphosphate [RHEA:10380]
  Cofactors: Mg(2+)
  Function: Catalyzes the transfer of a ribosyl phosphate group from 5-phosphoribose 1-diphosphate to orotate, leading to the formation of orotidine monophosphate (OMP).
  Evidence for the pathway: by sequence model
Step 2 of 2: Orotidine 5'-phosphate decarboxylase, gene pyrF (VC_1911), UniProt Q9KQT7, EC 4.1.1.23
  orotidine 5'-phosphate + H(+) = UMP + CO2 [RHEA:11596]
  Evidence for the pathway: by sequence model
